Text mining of the figure suggests these Homo sapiens genes: EZH2, BANCR, TSHR, NOTCH2, HDAC3, CDH1, CDH2, MMP1, MMP2

Caption: The different regulatory mechanisms of BANCR in different human malignancy. (A). BANCR induced proliferation via the activation of the Ras‐1/ERK and JNK pathway. BANCR also promoted migration and invasion in melanoma. BANCR promotes the proliferation and invasion of melanoma by functioning as a competing endogenous RNA to upregulate Notch2 expression by sponging miR‐204. (B). BANCR promote cell proliferation, migration, and invasion by activating MEK/ERK1/2 signalling pathway that regulates MMP1 and MMP2 in endometrial cancer. (C). BANCR induced cell proliferation and inhibited apoptosis via the upregulation of MiroRNA‐9 targeted NF‐kB1 expression in gastric cancer. (D). BANCR inhibited cell apoptosis and induced cell proliferation, migration and invasion via activating the ERK and JNK pathways. BANCR also induced invasion by EMT (upregulated vimentin, and downregulated E‐cadherin) in hepatocellular carcinoma. (E). BANCR inhibited cell proliferation by increasing p21 protein, and induced apoptosis by induction of G0/G1 arrest in colorectal cancer. BANCR promoted cell migration by EMT in colorectal cancer. (F). BANCR inhibited proliferation, migration, metastasis by inhibition of ERK1/2 and p38 pathways in papillary thyroid carcinoma. It also induced apoptosis in papillary thyroid carcinoma. BANCR increased papillary thyroid carcinoma cell proliferation by activating autophagy, as well as activating cell cycle via EZH2/TSHR/Cyclin D pathway. (G). BANCR inhibited proliferation, migration by inhibition of JNK and P38 pathways in lung cancer. BANCR inhibited invasion of lung cancer by inhibition of EMT. Radiation upregulated BANCR's expression via the upregulation of HDAC3 and HDAC3 reversed the BANCR's protective effect on radiation‐induced cell death reversed radiation induced cell in lung cancer
Paper: The BRAF activated non‐coding RNA: A pivotal long non‐coding RNA in human malignancies. Xiu‐Fen Liu, et al. Cell Prolif. 2018 Aug;51(4):e12449. PMC6528848, F1
Pathway figure: Different regulatory mechanisms of BANCR in different human malignancy
